# probable glycosyl transferase (PA1385)

Organism: Pseudomonas aeruginosa PAO1
Location: Cytoplasmic
General function: biosynthetic process
Specific function: transferase activity, transferring glycosyl groups